1-phenyl-2-hexadecanoylamino-3-pyrrolidino-1-propanol
Homo sapiens, Comparative Toxicogenomics Database, MeSH C110417

Interactions in context:
- 1-phenyl-2-hexadecanoylamino-3-pyrrolidino-1-propanol inhibits the reaction [Doxorubicin results in increased expression of CDKN1A protein] (PMID 15781256)
